Gene cluster studied by experiment.
Organism: Vibrio vulnificus
Genome: BA000037.2, 343944-377650
Loci: VV_0337-VV0366
Evidence: sequence homology analysis
PMID: 24102883

Genes in order:

VV0337, 1-1233 (+): transporter, TC 1.B.18.3.8
VV0338, 1373-1744 (+)
VV0339, 1902-2342 (+)
VV0340, 2577-4757 (+): transporter, TC 8.A.3.3.2
VV0341, 4826-5965 (+)
VV0342, 6047-7309 (+)
VV0343, 7257-8576 (+)
VV0344, 8577-9794 (+)
VV0345, 9778-10494 (+)
VV0346, 10451-10870 (+)
VV0347, 11352-12401 (+): CAZyme, GT4
VV0348, 12398-13480 (+): CAZyme, GT4
VV0349, 13495-14616 (+)
VV0350, 14645-15652 (+)
VV0351, 15663-16145 (+): signal transduction protein, NUDIX
VV0352, 16142-17551 (+)
VV0353, 17555-18964 (+)
VV0354, 18961-20112 (+)
VV0355, 20109-20729 (+)
VV0356, 20716-21498 (+)
VV0357, 21542-23683 (+)
VV0358, 23680-25491 (+): CAZyme, PL12 + PL0
VV0359, 25109-25231 (+)
VV0360, 25491-26750 (+): CAZyme, GT4
VV0361, 26731-27348 (+): transporter, TC 9.B.18.1.2
VV0362, 27284-28012 (+)
VV0363, 28166-29341 (+)
VV0364, 29457-31409 (+): transporter, TC 9.B.18.2.1
VV0365, 31570-32751 (+)
VV0366, 32877-33707 (+)

Name of this entry: capsule polysaccharide degradation locus of Vibrio vulnificus (PUL0250).